# SRD5A1, steroid-5-alpha-reductase, alpha polypeptide 1 (3-oxo-5 alpha-steroid delta 4-dehydrogenase alpha 1) (Homo sapiens)

Lipid-related gene in the LIPID MAPS Proteome Database (LMP002172). Gene ID 6715. UniProt P18405.

Synonyms: S5AR 1
Map Location: 5p15
EC Number: 1.3.1.22
Summary: Steroid 5-alpha-reductase (EC 1.3.99.5) catalyzes the conversion of testosterone into the more potent androgen, dihydrotestosterone (DHT). Also see SRD5A2 (MIM 607306).[supplied by OMIM, Mar 2008]
Biophysicochemical Properties: pH dependence: Optimally active at alkaline pHs.;
Catalytic Activity: A 3-oxo-5-alpha-steroid + NADP(+) = a 3-oxo- Delta(4)-steroid + NADPH.
Function: Converts testosterone into 5-alpha-dihydrotestosterone and progesterone or corticosterone into their corresponding 5- alpha-3-oxosteroids. It plays a central role in sexual differentiation and androgen physiology.
Induction: Its expression is regulated by androgens such as testosterone.
Similarity: Belongs to the steroid 5-alpha reductase family.
Subcellular Location: Microsome membrane; Multi-pass membrane protein. Endoplasmic reticulum membrane ; Multi-pass membrane protein .
Tissue Specificity: Liver and prostate (at a low level).
KEGG pathways: Steroid hormone biosynthesis
BioCyc pathways: androgen biosynthesis
Reactome pathways: Androgen biosynthesis; Metabolism of steroid hormones and vitamin D
GO function: 3-oxo-5-alpha-steroid 4-dehydrogenase activity (IDA); cholestenone 5-alpha-reductase activity (IEA); electron carrier activity (TAS)
GO process: androgen biosynthetic process (TAS); cell differentiation (IEA); sex determination (NAS); sex differentiation (IEA); small molecule metabolic process (TAS); steroid metabolic process (TAS)
GO component: endoplasmic reticulum membrane (TAS); integral component of membrane (IEA)
Domains: 3-oxo-5-alpha-steroid 4-dehydrogenase; 3-oxo-5-alpha-steroid 4-dehydrogenase, C-terminal